Pathway: L-isoleucine biosynthesis
Organism: Escherichia coli (strain 55989 / EAEC)

Class: Amino-acid biosynthesis

Sub-pathway: L-isoleucine from 2-oxobutanoate
Step 2 of 4: Ketol-acid reductoisomerase (NADP(+)), gene ilvC (EC55989_4246), UniProt B7L8B5, EC 1.1.1.86
  (2R)-2,3-dihydroxy-3-methylbutanoate + NADP(+) = (2S)-2-acetolactate + NADPH + H(+) [RHEA:22068]
  (2R,3R)-2,3-dihydroxy-3-methylpentanoate + NADP(+) = (S)-2-ethyl-2-hydroxy-3-oxobutanoate + NADPH + H(+) [RHEA:13493]
  Cofactors: Mg(2+)
  Evidence for the pathway: by sequence model
Step 3 of 4: Dihydroxy-acid dehydratase, gene ilvD (EC55989_4243), UniProt B7L8B3, EC 4.2.1.9
  (2R)-2,3-dihydroxy-3-methylbutanoate => 3-methyl-2-oxobutanoate + H2O [RHEA:24809]
  (2R,3R)-2,3-dihydroxy-3-methylpentanoate => (S)-3-methyl-2-oxopentanoate + H2O [RHEA:27694]
  Cofactors: [2Fe-2S] cluster, Mg(2+)
  Function: Functions in the biosynthesis of branched-chain amino acids. Catalyzes the dehydration of (2R,3R)-2,3-dihydroxy-3-methylpentanoate (2,3-dihydroxy-3-methylvalerate) into 2-oxo-3-methylpentanoate (2-oxo-3-methylvalerate) and of (2R)-2,3-dihydroxy-3-methylbutanoate (2,3-dihydroxyisovalerate) into 2-oxo-3-methylbutanoate (2-oxoisovalerate), the penultimate precursor to L-isoleucine and L-valine, respectively.
  Evidence for the pathway: by sequence model
